MNXR103306: PSSA2 hs 20 4 20 4

Reaction: Pe hs 20 4 20 4 (MNXM148416) + L-serine (MNXM737787) = Ps hs 20 4 20 4 (MNXM148491) + ethanolamine (MNXM218)
Not balanced or not checked.
Compounds:
- Pe hs 20 4 20 4 (MNXM148416; biggM:pe_hs_20_4_20_4)
- L-serine (MNXM737787; chebi:33384), C3H7NO3, charge 0, SMILES [NH3+][C@@H](CO)C(=O)[O-]
- Ps hs 20 4 20 4 (MNXM148491; biggM:ps_hs_20_4_20_4)
- ethanolamine (MNXM218; chebi:57603), C2H8NO, charge 1, SMILES [NH3+]CCO

The same reaction in each source database:
- BiGG PSSA2_hs_20_4_20_4 (PSSA2 hs 20 4 20 4): Ethanolamine + Ps hs 20 4 20 4[c] = L-Serine + Pe hs 20 4 20 4[c]
